Histamine
Suncus murinus, Comparative Toxicogenomics Database, MeSH D006632

Effects on cell and tissue processes:
- Histamine results in decreased regulation of blood pressure, in Blood Vessels (PMID 8341030)
- Histamine results in increased regulation of blood pressure, in Blood Vessels (PMID 8341030)
- Histamine results in increased regulation of heart rate, in Blood Vessels (PMID 8341030)
